# NTRK3
Organism: Homo sapiens
Protein name: NT-3 growth factor receptor

Ligands in cell-cell communication lists:
NTF3 (Neurotrophin-3): listed by Baccin 2019 (via LIANA), CellCall (via LIANA), CellChatDB (via LIANA), CellChatDB v2, CellPhoneDB (via LIANA), CellPhoneDB v5, CellTalkDB, Cellinker (via LIANA), ConnectomeDB2025, EMBRACE (via LIANA), Guide to Pharmacology (via LIANA), HPMR (via LIANA), LIANA consensus, LRdb, NicheNet v1, NicheNet v2, OmniPath ligrecextra, Pavlicev 2017, Qiao 2014, Ramilowski 2015, Raredon 2019, connectomeDB2020, iTALK; NT signalling; secreted signaling; Signaling by Neurotrophin; ligand-receptor; secreted ligand; literature supported; stimulation; Neurotrophins; PMID 27908981, 7679912, 9488719, 9973222, 1653651, 10713102, 23331499, 9775403
NTF4 (Neurotrophin-4): listed by EMBRACE (via LIANA), NicheNet v1, NicheNet v2, OmniPath ligrecextra, Pavlicev 2017, Ramilowski 2015, iTALK; putative
PTPRS (Receptor-type tyrosine-protein phosphatase S): listed by CellChatDB v2, CellPhoneDB v5, Cellinker (via LIANA), ConnectomeDB2025; PTPR signalling; secreted signaling; receptor-receptor; inferred from the human pair; PMID 21262467, 25385546
APP (Amyloid-beta precursor protein): listed by NicheNet v1; predicted
CRTAM (Cytotoxic and regulatory T-cell molecule): listed by NicheNet v2
NGFR (Tumor necrosis factor receptor superfamily member 16): listed by OmniPath ligrecextra; stimulation; PMID 9927421
SIGLEC7 (Sialic acid-binding Ig-like lectin 7): listed by NicheNet v2
SIGLEC8 (Sialic acid-binding Ig-like lectin 8): listed by NicheNet v2